Automatic matches of the figure's words to Homo sapiens gene names (unchecked): SPI1, SYK, HSF1, XBP1, ATF4, BRD4, USP7

Caption: 125I particles inhibit the progression of cervical cancer by up-regulating the HSF1/PU.1/SYK signaling pathway and enhancing the ROS/USP7/P53-mediated apoptotic response
Paper: 125I inhibits the progression of cervical cancer by upregulating the HSF1/PU.1/SYK signaling pathway and consequently enhancing the apoptotic response mediated by ROS/USP7/P53. Xiaomei Fan, et al. Sci Rep. 2025;15(NA). PMC12095467, F8
Pathway figure: 125I particles inhibit the progression of cervical cancer by up-regulating the HSF1/PU
